A KEGG ortholog group

## Pathways
- Salmonella infection (map05132)

## Functional classification
- KEGG Orthology (KO) > Brite Hierarchies > Protein families: genetic information processing > Membrane trafficking
- Membrane trafficking > Endosome - Golgi transport > Rab GTPases and associated proteins > Rab associated proteins

Name of this ortholog: GRIP and coiled-coil domain-containing protein 2
KEGG ortholog K20282
Symbol: GCC2

## Genes in model organisms
- Homo sapiens (human): GCC2
- Mus musculus (house mouse): Gcc2
- Drosophila melanogaster (fruit fly): GCC185
- Rattus norvegicus (rat): Gcc2
- Danio rerio (zebrafish): gcc2

## References
- Luke MR et al. GRIP domain-mediated targeting of two new coiled-coil proteins, GCC88 and GCC185, to subcompartments of the trans-Golgi network. J Biol Chem 278:4216-26 (2003) PMID:12446665
